A lipid-related gene of Rattus norvegicus (LIPID MAPS Proteome Database).

EC Number: 1.3.8.5
Summary: catalyzes the alpha, beta-dehydrogenation of valproyl-CoA and other acyl-CoA esters in fatty acid metabolism [RGD, Feb 2006]
Catalytic Activity: 2-methylbutanoyl-CoA + electron-transfer flavoprotein = (E)-2-methylbut-2-enoyl-CoA + reduced electron- transfer flavoprotein + H(+)
Catalytic Activity: Acyl-CoA + acceptor = 2,3-dehydroacyl-CoA + reduced acceptor
Cofactor: Name=FAD; Xref=ChEBI:CHEBI:57692; Evidence= ;
Function: Has greatest activity toward short branched chain acyl- CoA derivative such as (s)-2-methylbutyryl-CoA, isobutyryl-CoA, and 2-methylhexanoyl-CoA as well as toward short straight chain acyl-CoAs such as butyryl-CoA and hexanoyl-CoA. Can use valproyl- CoA as substrate and may play a role in controlling the metabolic flux of valproic acid in the development of toxicity of this agent
Pathway: Lipid metabolism; mitochondrial fatty acid beta- oxidation.
Similarity: Belongs to the acyl-CoA dehydrogenase family
Subcellular Location: Mitochondrion matrix .
Subunit: Homotetramer
Tissue Specificity: Ubiquitous.
KEGG pathways: Fatty acid degradation; Fatty acid metabolism; Metabolic pathways; Valine, leucine and isoleucine degradation
BioCyc pathways: isoleucine degradation I; valine degradation I
Reactome pathways: Branched-chain amino acid catabolism; Metabolism; Metabolism of amino acids and derivatives
GO function: acyl-CoA dehydrogenase activity (IDA); electron carrier activity (IDA); flavin adenine dinucleotide binding (IEA); short-branched-chain-acyl-CoA dehydrogenase activity (IDA)
GO process: acyl-CoA metabolic process (IDA); fatty acid beta-oxidation (TAS); fatty acid metabolic process (TAS)
GO component: mitochondrion (TAS)
Domains: Acyl-CoA dehydrogenase, conserved site; Acyl-CoA dehydrogenase/oxidase C-terminal; Acyl-CoA dehydrogenase/oxidase, N-terminal; Acyl-CoA dehydrogenase/oxidase, N-terminal and middle domain; Acyl-CoA oxidase/dehydrogenase, central domain

This is Acadsb, acyl-CoA dehydrogenase, short/branched chain (Rattus norvegicus).